pyruvate fermentation to lactate

Organism: Homo sapiens
Source: HumanCyc (Pathway Commons 12) PWY-5481

Steps:

Reaction 1: pyruvate + NADH + H+ → (S)-lactate + NAD+
Inputs: NADH + H+ + pyruvate
Outputs: (S)-lactate + NAD+
Location: cytosol
Enzyme or catalyst: LDH (HS17383-MONOMER) | LDH (HS16965-MONOMER) | LDH (LDHAL6A) | LDH (HS16547-MONOMER) | L-lactate dehydrogenase A-like 6B (LDHAL6B) | LDH-A (LDHA) | CT32 (LDHC) | LDH-B (LDHB) | LDH (HS17676-MONOMER) (EC 1.1.1.27)

Members (9): HS16547-MONOMER, HS16965-MONOMER, HS17383-MONOMER, HS17676-MONOMER, LDHA, LDHAL6A, LDHAL6B, LDHB, LDHC